Comparison of Genome and Plasmid-Based Engineering of Multigene Benzylglucosinolate Pathway in Saccharomyces cerevisiae
Comparison of Genome and Plasmid-Based Engineering of Multigene Benzylglucosinolate Pathway in Saccharomyces cerevisiae. Cuiwei Wang, et al. Appl Environ Microbiol. 2022 Nov;88(22):e00978-22. PMC9680641, F1

The BGLS biosynthetic pathway in Arabidopsis thaliana. The compounds in the BGLS pathway are (i) phenylalanine, (ii) phenylacetaldoxime, (iii) phenylacetonitrile oxide, (iv) S-[(Z)-phenylacetohydroximoyl]-l-glutathione, (v) Cys-Gly conjugate derivative of compound iv, (vi) phenylacetothiohydroximic acid, (vii) desulfo-benzylglucosinolate (dsBGLS), and (viii) benzylglucosinolate (BGLS). Abbreviations: GSTF9, glutathione S-transferase F9; GGP1, γ-glutamyl peptidase 1; SUR1, C-S lyase; UGT74B1, UDP-glucosyltransferase 74B1; SOT16, sulfotransferase 16; UDPG, uridine-5′-diphosphate-glucose, PAPS, 3′-phosphoadenosine-5′-phosphosulfate; PAP, adenosine-3′,5′-bisphosphate.
